Pathway: 1,4-dihydroxy-2-naphthoate biosynthesis
Organism: Synechococcus sp. (strain CC9902)

Class: Quinol/quinone metabolism

Sub-pathway: 1,4-dihydroxy-2-naphthoate from chorismate
Step 2 of 7: 2-succinyl-5-enolpyruvyl-6-hydroxy-3-cyclohexene-1-carboxylate synthase, gene menD (Syncc9902_1334), UniProt Q3AVF6, EC 2.2.1.9
  isochorismate + 2-oxoglutarate + H(+) = 5-enolpyruvoyl-6-hydroxy-2-succinyl-cyclohex-3-ene-1-carboxylate + CO2 [RHEA:25593]
  Cofactors: Mg(2+), Mn(2+), thiamine diphosphate
  Function: Catalyzes the thiamine diphosphate-dependent decarboxylation of 2-oxoglutarate and the subsequent addition of the resulting succinic semialdehyde-thiamine pyrophosphate anion to isochorismate to yield 2-succinyl-5-enolpyruvyl-6-hydroxy-3-cyclohexene-1-carboxylate (SEPHCHC).
  Evidence for the pathway: by sequence model
Step 7 of 7: 1,4-dihydroxy-2-naphthoyl-CoA hydrolase, gene Syncc9902_2116, UniProt Q3AVZ5, EC 3.1.2.28
  1,4-dihydroxy-2-naphthoyl-CoA + H2O = 1,4-dihydroxy-2-naphthoate + CoA + H(+) [RHEA:26309]
  Evidence for the pathway: by sequence model
